A compound

Properties
Formula: C7H15O10P
Exact mass: 290.0403
Mol weight: 290.16

Reactions
Sedoheptulose 7-phosphate <=> this compound (R09769, EC 5.3.1.28)
this compound + ATP <=> D-glycero-alpha-D-manno-Heptose 1,7-bisphosphate + ADP (R09770, EC 2.7.1.168)

Pathways
O-Antigen nucleotide sugar biosynthesis (map00541)
Metabolic pathways (map01100)
Biosynthesis of nucleotide sugars (map01250)

Modules
GDP-DDmanHep biosynthesis, sedoheptulose-7P => GDP-DDmanHep (M01028)

Name of this compound: D-glycero-alpha-D-manno-Heptose 7-phosphate
KEGG compound C19878

Cross-references
PubChem: 135626344
PDB-CCD: M7P[PDBj]
